Ortholog: mitogen-activated protein kinase 4
KEGG ortholog K20600
Symbol: MPK4
EC: 2.7.11.24

[Pathways]
* MAPK signaling pathway - plant (map04016)
* Plant-pathogen interaction (map04626)

[Functional classification]
* KEGG Orthology (KO) > Brite Hierarchies > Protein families: metabolism > Protein kinases
* Enzymes > 2. Transferases > 2.7  Transferring phosphorus-containing groups > 2.7.11  Protein-serine/threonine kinases > 2.7.11.24  mitogen-activated protein kinase
* Protein kinases > Serine/threonine kinases: CMGC group > MAPK family [OT]

[Genes in model organisms]
* Arabidopsis thaliana (thale cress): MPK11, MPK12, MPK4, MPK5
* Oryza sativa japonica (Japanese rice): MPK2

[Cross-references]
* GO: 0004707

[References]
* Mizoguchi T et al. ATMPKs: a gene family of plant MAP kinases in Arabidopsis thaliana. FEBS Lett 336:440-4 (1993) PMID:8282107
* Droillard MJ et al. Involvement of MPK4 in osmotic stress response pathways in cell suspensions and plantlets of Arabidopsis thaliana: activation by hypoosmolarity and negative role in hyperosmolarity tolerance. FEBS Lett 574:42-8 (2004) doi:10.1016/j.febslet.2004.08.001
